Subunit: PARP2
Organism: Homo sapiens

Complexes listed under this subunit:
- HPF1, PARP2 x2 [PDB; PDB:6tx3, PDB:6x0l, PDB:6x0m]
- PARP2 x2 [PDB; PDB:8hlq, PDB:3kcz, PDB:8he8, PDB:6f5b, PDB:8hks, PDB:8jny, PDB:8hko, PDB:4zzx]